1-hexadecanoyl-2-(9Z-hexadecenoyl)-sn-glycero-3-phosphocholine (cpd40376) in ModelSEED biochemistry

formula C40H78NO8P, charge 0; SMILES CCCCCC/C=C\CCCCCCCC(=O)O[C@H](COC(=O)CCCCCCCCCCCCCCC)COP(=O)([O-])OCC[N+](C)(C)C; InChIKey QIBZFHLFHCIUOT-NPBIGWJUSA-N

Synonyms: (2R)-2-[(9Z)-hexadec-9-enoyloxy]-3-(palmitoyloxy)propyl 2-(trimethylammonio)ethyl phosphate; (2R)-3-(hexadecanoyloxy)-2-[(9Z)-hexadec-9-enoyloxy]propyl 2-(trimethylammonio)ethyl phosphate; (2R)-3-(hexadecanoyloxy)-2-[(9Z)-hexadec-9-enoyloxy]propyl 2-(trimethylazaniumyl)ethyl phosphate; (R-(Z))-4-hydroxy-N,N,N-trimethyl-10-oxo-7-((1-oxo-9-hexadecenyl)oxy)-3,5,9-trioxa-4-phosphapentacosan-1-aminium, hydroxide, inner salt, 4-oxide; 1-C16:0-2-C16:1(omega-7)-phosphatidylcholine; 1-Palmitoyl-2-palmitoleoyl-sn-glycero-3-phosphocholine; 1-hexadecanoyl-2-(9Z)-hexadecenoyl-sn-glycero-3-phosphocholine; 1-hexadecanoyl-2-(9Z-hexadecenoyl)-sn-glycero-3-phosphocholine zwitterion

ChEBI 74000

Formed in:
- 1-Palmitoylglycerophosphocholine + 16:1-delta9-CoA <=> CoA + 1-hexadecanoyl-2-(9Z-hexadecenoyl)-sn-glycero-3-phosphocholine (rxn50630)
- 1-Palmitoylglycerophosphocholine + 1,2-di-(9Z-hexadecenoyl)-sn-glycero-3-phosphocholine <=> 1-(9Z-hexadecenoyl)-sn-glycero-3-phosphocholine + 1-hexadecanoyl-2-(9Z-hexadecenoyl)-sn-glycero-3-phosphocholine (rxn51799)
- 1-Palmitoylglycerophosphocholine + 1'-[1,2-di-(9Z-octadecenoyl)-sn-glycero-3-phospho]-3'-[1-(9Z-octadecenoyl)-2-(9Z-hexadecenoyl)-sn-glycero-3-phospho]-glycerol <=> 1-hexadecanoyl-2-(9Z-hexadecenoyl)-sn-glycero-3-phosphocholine + 1'-[1,2-di-(9Z-octadecenoyl)-sn-glycero-3-phospho]-3'-[1-(9Z-octadecenoyl)-sn-glycero-3-phospho]-glycerol (rxn56394)